Pathway figure: LCBs, PA, MAPKs, and ROS in the signaling pathway in response to low temperature stress
Paper: Long-chain bases, phosphatidic acid, MAPKs, and reactive oxygen species as nodal signal transducers in stress responses in Arabidopsis. Mariana Saucedo-García, et al. Front Plant Sci. 2015;6:55. PMC4327526, F5
Possible Homo sapiens genes, matched automatically to the figure's text: CLTB, DGKA, PLCG2, DGKI, PLCE1, PLCB2, PLCB3, DGKG, DGKH, DGKD, PLCZ1, DGKE, PLCB1, DGKK, DGKB, PLCD3, PLCG1, PLCD4, PLCD1, PLCB4, DGKZ, DGKQ

Caption: LCBs, PA, MAPKs, and ROS in the signaling pathway in response to low temperature stress. Stomata closure and cold acclimation are two effects caused by exposure to low temperature. In order to reach these responses, some transducers to the cold signal have been described as it is illustrated in this figure. In the case of the stomata closure, information about a decrease in water availability at the plant root due to low temperatures is sensed by the guard cells that close in order to avoid water loss. Acclimation, the other response triggered by cold exposure is very complex, since it includes metabolic and genetic reprogramming that lead to membrane remodeling and synthesis of anti-freezing or crio-protecting molecules. As a result, plants later withstand freezing temperatures. Stomata closure requires MPK9/12. Since cold stress promotes rapid production of PA through PLDδ activation, as well as the joint action of PLC and DGK, it is suggested that these enzymes function upstream of an MPK9/MPK12 cascade, as in the case of ABA-induced stomata closure. Furthermore, it has been shown that during cold acclimation, there is an increase in LCB-Ps upstream of MPK6, which can then regulate ROS accumulation mediated by tAPX in the chloroplast. Therefore, the model suggests that MPK6 could be an activator of tAPX. DGK, diacylglycerol kinase; LCB, free long-chain base; LCBK2, long-chain base kinase2; LCB-P, phosphorylated form of long-chain base; MPK, mitogen-activated protein kinase; MP2K, mitogen-activated protein kinase kinase; MP3K, mitogen-activated protein kinase kinase kinase; NO, nitric oxide; PA, phosphatidic acid; PLC, phospholipase C; PLDδ, δ isoform of phospholipase D; ROS, reactive oxygen species; tAPX, thylakoid membrane-bound ascorbate peroxidase.
